# AgaR2 regulon

Organism: Edwardsiella tarda EIB202
Source: RegPrecise 3
Regulator type: Transcription factor
Regulation mode: repressor
Size: 5 genes in 1 operons
Method: comparative genomics reconstruction; positions are relative to the first gene's start codon

Regulated operons:
- agaR-agaS-agaB-II-agaC-II-agaD-II. Site: CTTTCG-(13)-CGAAAG at -157 (score 8.2). Genes: agaR (ETAE_0677): Transcriptional repressor of N-acetylgalactosamine utilization, DeoR family; agaS (ETAE_0678): Galactosamine-6-phosphate isomerase (EC 5.3.1.-); agaB-II (ETAE_0679): PTS system, predicted galactosamine-specific IIB component (EC 2.7.1.69); agaC-II (ETAE_0680): PTS system, predicted galactosamine-specific IIC component (EC 2.7.1.69); agaD-II (ETAE_0681): PTS system, predicted galactosamine-specific IID component (EC 2.7.1.69).

Biological process: N-acetylgalactosamine utilization
Effector: Galactosamine-6-phosphate; N-acetylgalactosamine-6-phosphate
Regulator family: DeoR
Regulator locus tag: ETAE_0677
Regulog: AgaR2 - Enterobacteriales
